EC 2.5.1.29: geranylgeranyl diphosphate synthase (BRENDA) (part 6 of 8)
Reaction: (2E,6E)-farnesyl diphosphate + isopentenyl diphosphate = diphosphate + geranylgeranyl diphosphate

Protein in Haematococcus lacustris: A0A6B9QI74, A0A6B9QIY8 [Huang 2019]; A0A0K0TQ44 (i..e. Haematococcus pluvialis) [Lao 2018]
Natural substrates and products in Haematococcus lacustris: (2E,6E)-farnesyl diphosphate + isopentenyl diphosphate -> diphosphate + geranylgeranyl diphosphate (the enzyme catalyze the sequential head-to-tail addition of three C5 molecules of isopentenyl diphosphate to dimethylallyl diphosphate with the concomitant release of pyrophosphate. Under environmental stresses, Haematococcus pluvialis accumulates large amounts of carotenoids. Scale of carotenoid biosynthesis depends on availability of geranylgeranyl pyrophosphate precursor, which is supplied by GGPP synthase through sequential 1'-4 condensation of three isopentenyl pyrophosphates into dimethylallyl pyrophosphate) [Lao 2018]; dimethylallyl diphosphate + isopentenyl diphosphate -> diphosphate + geranyl diphosphate (the enzyme catalyze the sequential head-to-tail addition of three C5 molecules of isopentenyl diphosphate to dimethylallyl diphosphate with the concomitant release of pyrophosphate. Under environmental stresses, Haematococcus pluvialis accumulates large amounts of carotenoids. Scale of carotenoid biosynthesis depends on availability of geranylgeranyl pyrophosphate precursor, which is supplied by GGPP synthase through sequential 1'-4 condensation of three isopentenyl pyrophosphates into dimethylallyl pyrophosphate) [Lao 2018]; geranyl diphosphate + isopentenyl diphosphate -> diphosphate + (2E,6E)-farnesyl diphosphate (reaction of EC 2.5.1.10, the enzyme catalyze the sequential head-to-tail addition of three C5 molecules of isopentenyl diphosphate to dimethylallyl diphosphate with the concomitant release of pyrophosphate. Under environmental stresses, Haematococcus pluvialis accumulates large amounts of carotenoids. Scale of carotenoid biosynthesis depends on availability of geranylgeranyl pyrophosphate precursor, which is supplied by GGPP synthase through sequential 1'-4 condensation of three isopentenyl pyrophosphates into dimethylallyl pyrophosphate) [Lao 2018]
Substrates and products in Haematococcus lacustris: (2E,6E)-farnesyl diphosphate + isopentenyl diphosphate -> diphosphate + geranylgeranyl diphosphate (the enzyme catalyze the sequential head-to-tail addition of three C5 molecules of isopentenyl diphosphate to dimethylallyl diphosphate with the concomitant release of pyrophosphate) [Lao 2018]; dimethylallyl diphosphate + isopentenyl diphosphate -> diphosphate + geranyl diphosphate (reaction of EC 2.5.1.1, the enzyme catalyze the sequential head-to-tail addition of three C5 molecules of isopentenyl diphosphate to dimethylallyl diphosphate with the concomitant release of pyrophosphate) [Lao 2018]; geranyl diphosphate + isopentenyl diphosphate -> diphosphate + (2E,6E)-farnesyl diphosphate (reaction of EC 2.5.1.10, the enzyme catalyze the sequential head-to-tail addition of three C5 molecules of isopentenyl diphosphate to dimethylallyl diphosphate with the concomitant release of pyrophosphate) [Lao 2018]
KM in Haematococcus lacustris: 0.008 mM for dimethylallyl diphosphate (pH 7.2, 20°C) [Lao 2018]; 0.012 mM for geranyl diphosphate (pH 7.2, 20°C) [Lao 2018]; 0.019 mM for (2E,6E)-farnesyl diphosphate (pH 7.2, 20°C) [Lao 2018]; 0.039 mM for isopentenyl diphosphate (pH 7.2, 20°C) [Lao 2018]
Function in Haematococcus lacustris: metabolism (the enzyme participates in the astaxanthin biosynthesis) [Huang 2019]; metabolism (under environmental stresses, Haematococcus pluvialis accumulates large amounts of carotenoids. Scale of carotenoid biosynthesis depends on availability of geranylgeranyl pyrophosphate precursor, which is supplied by geranylgeranyl pyrophosphate synthase through sequential 1'-4 condensation of three isopentenyl pyrophosphates into dimethylallyl pyrophosphate. Transcription of geranylgeranyl pyrophosphate synthase genes, morphological transformation, and carotenoid biosynthesis are differentially induced by environmental stresses, while the products of the enzyme are low in vivo, implying that most of prenyl pyrophosphate flux is shunted into carotenoid biosynthesis) [Lao 2018]; physiological function (under environmental stresses, Haematococcus pluvialis accumulates large amounts of carotenoids. Scale of carotenoid biosynthesis depends on availability of geranylgeranyl pyrophosphate precursor, which is supplied by geranylgeranyl pyrophosphate synthase through sequential 1'-4 condensation of three isopentenyl pyrophosphates into dimethylallyl pyrophosphate. Transcription of geranylgeranyl pyrophosphate synthase genes, morphological transformation, and carotenoid biosynthesis are differentially induced by environmental stresses, while the products of the enzyme are low in vivo, implying that most of prenyl pyrophosphate flux is shunted into carotenoid biosynthesis) [Lao 2018]
Cloning in Haematococcus lacustris: expression in Escherichia coli [Huang 2019]
Names used in Haematococcus lacustris: geranylgeranyl pyrophosphate synthase GGPPS1-1 [Huang 2019]; geranylgeranyl pyrophosphate synthase GGPPS1-2 [Huang 2019]; GGPPS [Huang 2019]; HpGGPPS [Lao 2018]

Protein in Sus scrofa: studied in [Sagami 1981b, Sagami 1985b]
Natural substrates and products in Sus scrofa: (E,E)-farnesyl diphosphate + isopentenyl diphosphate -> geranylgeranyl diphosphate + diphosphate [Sagami 1981b]; geranyl diphosphate + 2 isopentenyl diphosphate -> geranylgeranyl diphosphate + 2 diphosphate [Sagami 1981b, Sagami 1985b]; (E,E)-farnesyl diphosphate + isopentenyl diphosphate -> geranylgeranyl diphosphate + diphosphate (no activity with dimethylallyl diphosphate) [Sagami 1985b]
Metals and ions in Sus scrofa: Mn2+ (required for activity) [Sagami 1981b, Sagami 1985b]; Co2+ (activates, less effective than Mg2+) [Sagami 1985b]; Mg2+ (required for activity) [Sagami 1985b]; Mg2+ (less effective than Mn2+) [Sagami 1985b]
Inhibitors (-) in Sus scrofa: diphosphate (10 mM, more than 90% inhibition) [Sagami 1985b]; farnesyl diphosphate (above 0.025 mM) [Sagami 1985b]
Specific activity in Sus scrofa: 0.0000279 µmol/min/mg [Sagami 1985b]
Source tissue in Sus scrofa: liver [Sagami 1981b, Sagami 1985b]
Molecular weight in Sus scrofa: 300000 Da [Sagami 1981b]; 300000 Da (gel filtration) [Sagami 1985b]
pH optimum in Sus scrofa: 7 [Sagami 1985b]
Temperature optimum in Sus scrofa: 37 °C (assay at) [Sagami 1985b]
Storage in Sus scrofa: -20°C, at least 1 month, no loss of activity [Sagami 1985b]
Purification in Sus scrofa: partial [Sagami 1981b]; ammonium sulfate, DEAE Sephadex a-50, hydroxylapatite [Sagami 1985b]

Protein in Thermococcus kodakarensis: TK1468 (Q76CZ2) [Fujiwara 2004]
Natural substrates and products in Thermococcus kodakarensis: (E,E)-farnesyl diphosphate + isopentenyl diphosphate -> geranylgeranyl diphosphate + diphosphate (bifunctional enzyme EC2.5.1.29/EC2.5.1.10, the FPP/GGPP product ratio increases with the rise of the reaction temperature. The enzyme contributes to adjust the membrane composition to the cell growth temperature modulating its substrate and product specificities) [Fujiwara 2004]; geranyl diphosphate + isopentenyl diphosphate -> diphosphate + trans,trans-farnesyl diphosphate (bifunctional enzyme EC2.5.1.29/EC2.5.1.10, the FPP/GGPP product ratio increases with the rise of the reaction temperature. The enzyme contributes to adjust the membrane composition to the cell growth temperature modulating its substrate and product specificities) [Fujiwara 2004]
Substrates and products in Thermococcus kodakarensis: (E,E)-farnesyl diphosphate + isopentenyl diphosphate -> geranylgeranyl diphosphate + diphosphate (bifunctional enzyme EC2.5.1.29/EC2.5.1.10, the FPP/GGPP product ratio increases with the rise of the reaction temperature) [Fujiwara 2004]; dimethylallyl diphosphate + isopentenyl diphosphate -> ? + diphosphate (bifunctional enzyme EC2.5.1.29/EC2.5.1.10, the FPP/GGPP product ratio increases with the rise of the reaction temperature) [Fujiwara 2004]; geranyl diphosphate + isopentenyl diphosphate -> diphosphate + trans,trans-farnesyl diphosphate (bifunctional enzyme EC2.5.1.29/EC2.5.1.10, the FPP/GGPP product ratio increases with the rise of the reaction temperature) [Fujiwara 2004]
KM in Thermococcus kodakarensis: 0.0017 mM for farnesyl diphosphate (pH 8.0, 70°C) [Fujiwara 2004]; 0.0022 mM for geranyl diphosphate (pH 8.0, 70°C) [Fujiwara 2004]; 0.0094 mM for farnesyl diphosphate (pH 8.0, 90°C) [Fujiwara 2004]; 0.0095 mM for dimethylallyl diphosphate (pH 8.0, 70°C) [Fujiwara 2004]; 0.022 mM for geranyl diphosphate (pH 8.0, 90°C) [Fujiwara 2004]; 0.023 mM for dimethylallyl diphosphate (pH 8.0, 90°C) [Fujiwara 2004]
Subunits in Thermococcus kodakarensis: dimer (2 * 38326, calculation from nucleotide sequence) [Fujiwara 2004]
Molecular weight in Thermococcus kodakarensis: 38326 Da (2 * 38326, calculation from nucleotide sequence) [Fujiwara 2004]; 85000 Da (gel filtration) [Fujiwara 2004]
Cloning in Thermococcus kodakarensis: expression in Escherichia coli [Fujiwara 2004]
Names used in Thermococcus kodakarensis: farnesyl diphosphate/geranylgeranyl diphosphate synthase (bifunctional enzyme EC2.5.1.29/EC2.5.1.10) [Fujiwara 2004]; Tk-IdsA [Fujiwara 2004]; trans-prenyl diphosphate synthase [Fujiwara 2004]

Protein in Toxoplasma gondii: FPPS (Q197X6) [Ling 2007]
Substrates and products in Toxoplasma gondii: farnesyl diphosphate + isopentenyl diphosphate -> geranylgeranyl diphosphate + diphosphate [Ling 2007]
Metals and ions in Toxoplasma gondii: Mg2+ (TgFPPS from insect cells can be activated by either Mg2+ or Mn2+, and prefers Mg2+ to Mn2+. At 1 mM Mg2+, TgFPPS has the highest specific activity) [Ling 2007]; Mn2+ (TgFPPS from insect cells can be activated by either Mg2+ or Mn2+, and prefers Mg2+ to Mn2+) [Ling 2007]
Inhibitors (-) in Toxoplasma gondii: risedronate [Ling 2007]; zoledronate [Ling 2007]
IC50 in Toxoplasma gondii: 0.000074 mM for risedronate [Ling 2007]; 0.00061 mM for zoledronate [Ling 2007]
KM in Toxoplasma gondii: 0.0019 mM for farnesyl diphosphate [Ling 2007]; 0.0381 mM for isopentenyl diphosphate [Ling 2007]
Localisation in Toxoplasma gondii: mitochondrion [Ling 2007]
Subunits in Toxoplasma gondii: x * 61000, SDS-PAGE [Ling 2007]
Molecular weight in Toxoplasma gondii: 61000 Da (x * 61000, SDS-PAGE) [Ling 2007]
pH optimum in Toxoplasma gondii: 7.4 [Ling 2007]
Cloning in Toxoplasma gondii: heterologously expressed in Escherichia coli. TgFPPS is also expressed in the baculovirus system and is biochemically characterized [Ling 2007]
Application in Toxoplasma gondii: medicine (this enzyme is an attractive target for drug development, because the order of inhibition of the enzyme by a number of bisphosphonates is the same as that for inhibition of parasite growth. This enzyme as a valid target for the chemotherapy of toxoplasmosis) [Ling 2007]
Names used in Toxoplasma gondii: farnesyl-diphosphate/geranylgeranyldiphosphate (bifunctional enzyme) [Ling 2007]; TgFPPS [Ling 2007]

Protein in Bacillus subtilis: studied in [Takahashi 1982]
Natural substrates and products in Bacillus subtilis: (E,E)-farnesyl diphosphate + isopentenyl diphosphate -> geranylgeranyl diphosphate + diphosphate [Takahashi 1982]; dimethylallyl diphosphate + 3 isopentenyl diphosphate -> geranylgeranyl diphosphate + 3 diphosphate [Takahashi 1982]; geranyl diphosphate + 2 isopentenyl diphosphate -> geranylgeranyl diphosphate + 2 diphosphate [Takahashi 1982]
Substrates and products in Bacillus subtilis: (E,E)-farnesyl diphosphate + isopentenyl diphosphate -> geranylgeranyl diphosphate + diphosphate (product: E,E)-geranylgeranyl diphosphate) [Takahashi 1982]; geranyl diphosphate + 2 isopentenyl diphosphate -> geranylgeranyl diphosphate + 2 diphosphate (product: E)-farnesyl diphosphate + (E,E,E)-geranylgeranyl diphosphate) [Takahashi 1982]
Metals and ions in Bacillus subtilis: Mg2+ (required for activity) [Takahashi 1982]; Mg2+ (optimal activity at 5 mM) [Takahashi 1982]; Mn2+ (activates) [Takahashi 1982]; Mn2+ (optimal activity at 0.5 mM) [Takahashi 1982]
Activators (+) in Bacillus subtilis: Triton X-100 [Takahashi 1982]; Tween 80 (stimulates) [Takahashi 1982]
Inhibitors (-) in Bacillus subtilis: NH4+ (20 mM, 20% inhibition) [Takahashi 1982]
KM in Bacillus subtilis: 0.0133 mM for geranyl diphosphate [Takahashi 1982]
Molecular weight in Bacillus subtilis: 85000 Da (gel filtration) [Takahashi 1982]
pH optimum in Bacillus subtilis: 8.5 [Takahashi 1982]
Purification in Bacillus subtilis: partial [Takahashi 1982]

Protein in Cordyceps militaris: R4UNV1, R4URK9, R4V7D4 (R4UNV1: gene ggpps 3, i.e. ggpps595; R4URK9: gene ggpps 1, i.e. ggpps727; R4V7D4: gene ggpps 2, i.e. ggpps191) [Lian 2014]
Function in Cordyceps militaris: evolution (fungi-derived GGPPSs can be divided into three clusters, suggesting there are three types of GGPPSs in fungi. Each type may be responsible for a different metabolism. The three types of GGPPSs from Cordyceps militaris belong to the different clusters separately) [Lian 2014]; evolution (fungi-derived GGPPSs can be divided into three clusters, suggesting there are three types of GGPPSs in fungi. Each type may be responsible for a different metabolism. The three types of GGPPSs from Cordyceps militaris belong to the different clusters separately. Isozyme GGPPS191 contains all five domains highly conserved among prenyltransferases as well as two aspartate-rich DDXX(XX)D motifs in domains II and V, which have been proven essential for prenyltransferase activity) [Lian 2014]; evolution (fungi-derived GGPPSs can be divided into three clusters, suggesting there are three types of GGPPSs in fungi. Each type may be responsible for a different metabolism. The three types of GGPPSs from Cordyceps militaris belong to the different clusters separately. Isozyme GGPPS727 contains all five domains highly conserved among prenyltransferases as well as two aspartate-rich DDXX(XX)D motifs in domains II and V, which have been proven essential for prenyltransferase activity) [Lian 2014]; metabolism (geranylgeranyl diphosphate synthase is a key enzyme in the carotenoid biosynthetic pathway, catalyzing the synthesis of its C20 precursor) [Lian 2014]; metabolism (geranylgeranyl diphosphate synthase is a key enzyme in the carotenoid biosynthetic pathway, catalyzing the synthesis of its C20 precursor. Isozyme GGPPS 727 may be responsible for primary metabolism) [Lian 2014]
Source tissue in Cordyceps militaris: fruit body (the enzyme is expressed during fruiting body development) [Lian 2014]
Cloning in Cordyceps militaris: gene ggpps 1, i.e. ggpps727, DNA and amino acid sequence determination and analysis, sequence comparisons, phylogenetic analysis and tree [Lian 2014]; gene ggpps 2, i.e. ggpps191, DNA and amino acid sequence determination and analysis, sequence comparisons, phylogenetic analysis and tree [Lian 2014]; gene ggpps 3, i.e. ggpps595, DNA and amino acid sequence determination and analysis, sequence comparisons, phylogenetic analysis and tree [Lian 2014]
Names used in Cordyceps militaris: GGPPS [Lian 2014]; GGPPS 1 [Lian 2014]; GGPPS 191 [Lian 2014]; GGPPS 2 [Lian 2014]; GGPPS 3 [Lian 2014]; GGPPS 595 [Lian 2014]; GGPPS 727 [Lian 2014]

Protein in Synechococcus sp.: crtE (B1XJV9) [Feng 2020]
Natural substrates and products in Synechococcus sp.: (2E,6E)-farnesyl diphosphate + isopentenyl diphosphate -> diphosphate + geranylgeranyl diphosphate (the enzyme is involved in Cyanobacterial terpenoid biosynthesis) [Feng 2020]
Substrates and products in Synechococcus sp.: (2E,6E)-farnesyl diphosphate + isopentenyl diphosphate -> diphosphate + geranylgeranyl diphosphate [Feng 2020]
Function in Synechococcus sp.: physiological function (the enzyme is involved in Cyanobacterial terpenoid biosynthesis) [Feng 2020]
Variants in Synechococcus sp.: M87A (mutant enzyme produces the longer C25-geranylfarnesyl pyrophosphate product) [Feng 2020]; M87F (the mutant enzyme can only generate C15-farnesyl pyrophosphate) [Feng 2020]; M87F (the mutant enzyme can only generate farnesyl diphosphate, indicating that residues with large side chains obstruct product elongation) [Feng 2020]; S88Y (the mutant enzyme can only generate C15-farnesyl pyrophosphate) [Feng 2020]; S88Y (the mutant enzyme can only generate farnesyl diphosphate, indicating that residues with large side chains obstruct product elongation) [Feng 2020]; V161M (the mutant enzyme, similar amounts of farnesyl diphosphate and geranylgeranyl diphosphate are produced and there is no evidence for formation of geranyl diphosphate) [Feng 2020]
Subunits in Synechococcus sp.: dimer [Feng 2020]
Molecular weight in Synechococcus sp.: 61000 Da (gel filtration) [Feng 2020]
Crystal structure in Synechococcus sp.: sitting drop vapor diffusion method at 16°C. The crystal structure of CrtE solved to a resolution of 2.7 A reveals a strong structural similarity to the large subunit of the heterodimeric geranylgeranylpyrophosphate synthase 1 from Arabidopsis thaliana with each subunit containing 14 helices [Feng 2020]; sitting drop vapor diffusion method at 16°C. The crystal structure of CrtE solves to a resolution of 2.7 A. Strong structural similarity to the large subunit of the heterodimeric geranylgeranyl pyrophosphate synthase 1 from Arabidopsis thaliana with each subunit containing 14 helices [Feng 2020]
Cloning in Synechococcus sp.: expression in Escherichia coli BL21(DE3) as an N-terminal histidine-tagged ubiquitin fusion protein using the high-level expression vector pHUE [Feng 2020]
Names used in Synechococcus sp.: CrtE [Feng 2020]; geranylgeranyl pyrophosphate synthase [Feng 2020]

Protein in Phaffia rhodozyma: a basidiomycetous yeast, the sexual state of Phaffia rhodozyma, gene crtE [Breitenbach 2011]; crtE (Q1L6K3) [Zhou 2017, Kildegaard 2017]
Natural substrates and products in Phaffia rhodozyma: (2E,6E)-farnesyl diphosphate + isopentenyl diphosphate -> diphosphate + geranylgeranyl diphosphate (the enzyme is involved in the astaxanthin biosynthesis pathway) [Zhou 2017]
Function in Phaffia rhodozyma: metabolism (CrtE catalyzes one of the first steps in the carotenogenic pathway, overview) [Breitenbach 2011]; metabolism (the enzyme is involved in the astaxanthin biosynthesis pathway) [Zhou 2017]
Variants in Phaffia rhodozyma: engineering of Xanthophyllomyces dendrorhous by transforming it with the crtE cDNA to divert metabolite flow from the sterol pathway towards carotenoid biosynthesis. Transformants show increased levels of geranylgeranyl diphosphate synthase leading to higher carotenoid levels including astaxanthin by 8fold [Breitenbach 2011]
Cloning in Phaffia rhodozyma: gene crtE, DNA and amino acid sequence determination and analysis, functional expression in Escherichia coli, overexpression in transgenic Xanthophyllomyces dendrorhous [Breitenbach 2011]; astaxanthin yield in Saccharomyces cerevisiae is enhanced by combinational metabolic engineering and protein engineering targeting at the insufficient precursor supply and the weak downstream pathway capacity. Through introducing the positive GGPP synthase mutant CrtE03M together with overexpression of tHMG1, CrtI and CrtYB (from the cDNA of Xanthophyllomyces dendrorhous), the supply of the precursor beta-carotene is increased. Efficient conversion of beta-carotene to astaxanthin is achieved through increasing beta-carotene ketolase activity via directed evolution [Zhou 2017]
Application in Phaffia rhodozyma: food industry (the enzyme in Xanthophyllomyces is used for production of astaxanthin, i.e. 3,3'-hydroxy-4,4'-diketo-beta-carotene, which is an industrially important carotenoid used for feeding salmon or trout in farming) [Breitenbach 2011]; synthesis (the enzyme in Xanthophyllomyces is used for production of astaxanthin, i.e. 3,3'-hydroxy-4,4'-diketo-beta-carotene, which is an industrially important carotenoid used for feeding salmon or trout in farming) [Breitenbach 2011]; nutrition (engineering of Yarrowia lipolytica for de novo production of the food and feed additive astaxanthin by fermentation. The astaxanthin-producing Yarrowia lipolytica shows great promise for employment in biological astaxanthin production. The genes for beta-carotene biosynthesis: bi-functional phytoene synthase/lycopene cyclase (crtYB) and phytoene desaturase (crtI) from Xanthophyllomyces dendrorhousa are introduced. The activities of 3-hydroxy-3-methylglutaryl-coenzyme A reductase (HMG1) and geranylgeranyl diphosphate synthase (GGS1/crtE) in the best producing strain are optimized. Downregulation of the competing squalene synthase SQS1 increases the beta-carotene titer. Then a beta-carotene ketolase (crtW) from Paracoccus sp. N81106 and hydroxylase (crtZ) from Pantoea ananatis are introduced to convert beta-carotene into astaxanthin. The constructed strain accumulates 10.4 mg/l of astaxanthin but also accumulates astaxanthin biosynthesis intermediates, 5.7 mg/l canthaxanthin, and 35.3 mg/l echinenone. The copy numbers of crtZ and crtW are optimized to obtain 3.5 mg/g dry cell weight (54.6 mg/l) of astaxanthin in a microtiter plate cultivation) [Kildegaard 2017]
Names used in Phaffia rhodozyma: CrtE [Breitenbach 2011, Zhou 2017, Kildegaard 2017]; geranylgeranyl pyrophosphate synthase [Breitenbach 2011]; GGPP synthase [Breitenbach 2011, Zhou 2017]; BTS1 [Zhou 2017]; GGDP synthase [Kildegaard 2017]

Protein in Capsicum annuum: studied in [Dogbo 1987]
Natural substrates and products in Capsicum annuum: (E,E)-farnesyl diphosphate + isopentenyl diphosphate -> geranylgeranyl diphosphate + diphosphate [Dogbo 1987]; dimethylallyl diphosphate + 3 isopentenyl diphosphate -> geranylgeranyl diphosphate + 3 diphosphate [Dogbo 1987]; geranyl diphosphate + 2 isopentenyl diphosphate -> geranylgeranyl diphosphate + 2 diphosphate [Dogbo 1987]
Inhibitors (-) in Capsicum annuum: inhibition by irradiation with the photolabile analog of geranyl diphosphate [Dogbo 1987]
KM in Capsicum annuum: 0.00095 mM for dimethylallyl diphosphate [Dogbo 1987]; 0.001 mM for geranyl diphosphate [Dogbo 1987]; 0.0012 mM for farnesyl diphosphate [Dogbo 1987]; 0.003 mM for isopentenyl diphosphate [Dogbo 1987]
Specific activity in Capsicum annuum: 0.017 µmol/min/mg [Dogbo 1987]
Localisation in Capsicum annuum: chromoplast (stroma) [Dogbo 1987]
Subunits in Capsicum annuum: dimer (2 * 37000, SDS-PAGE) [Dogbo 1987]
Molecular weight in Capsicum annuum: 37000 Da (2 * 37000, SDS-PAGE) [Dogbo 1987]; 74000 Da (gel filtration) [Dogbo 1987]
Purification in Capsicum annuum: poly(ethylene glycol) 6000, DEAE-Sephacel, aminophenethyl diphosphate affinity column [Dogbo 1987]

Protein in Kitasatospora griseola: MF730-N6 [Kawasaki 2003]
Natural substrates and products in Kitasatospora griseola: (E,E)-farnesyl diphosphate + isopentenyl diphosphate -> geranylgeranyl diphosphate + diphosphate [Kawasaki 2003]; dimethylallyl diphosphate + 3 isopentenyl diphosphate -> geranylgeranyl diphosphate + 3 diphosphate [Kawasaki 2003]; geranyl diphosphate + 2 isopentenyl diphosphate -> geranylgeranyl diphosphate + 2 diphosphate [Kawasaki 2003]
KM in Kitasatospora griseola: 0.036 mM for isopentenyl diphosphate (cosubstrate farnesyl diphosphate) [Kawasaki 2003]; 0.066 mM for dimethylallyl diphosphate [Kawasaki 2003]; 0.099 mM for dimethylallyl diphosphate (A57L mutant enzyme) [Kawasaki 2003]; 0.108 mM for isopentenyl diphosphate (cosubstrate dimethylallyl diphosphate) [Kawasaki 2003]; 0.121 mM for farnesyl diphosphate [Kawasaki 2003]
Variants in Kitasatospora griseola: A57L (mutated enzyme produces mainly farnesyl diphosphate) [Kawasaki 2003]; L50S (similar activity as wild-type) [Kawasaki 2003]; S4F (very weak activity) [Kawasaki 2003]; V8A (similar activity as wild-type) [Kawasaki 2003]
Cloning in Kitasatospora griseola: overexpression in Escherichia coli [Kawasaki 2003]

Protein in Aeropyrum pernix: uppS (Q9YC66) (gene ape_1385) [Mori 2013]
Natural substrates and products in Aeropyrum pernix: the undecaprenyl diphosphate synthase from Aeropyrum pernix that has anomalous substrate specificity, due to the fact that only dimethylallyl diphosphate and geranylfarnesyl diphosphate, both of which are unusual substrates for known cis-prenyltransferases, are likely available as an allylic primer substrate for the archaeal enzyme [Mori 2013]
Substrates and products in Aeropyrum pernix: the enzyme is a cis-prenyltransferas, determination of substrate specificity, product chain-length, and cofactor requirement, overview. The most preferred allylic substrates are farnesyl diphosphate and geranylfarnesyl diphosphate, the main product is UPP, regardless of the substrate. When the ratio of IPP to geranylfarnesyl diphosphate is decreased to 1, the UPP synthase predominately yields shorter C30-45 products. When the ratio is increased to 100, the main product is C60 dodecaprenyl diphosphate. The chain-length of the product of UPP synthase, which determines the structure of the glycosyl carrier lipid, is variable depending on the substrate ratio in the cells of Aeropyrum pernix. A 10fold increase in the substrate ratio results in a significant rise in the production of all-trans-hexaprenyl diphosphate. No activity with dimethylallyl diphosphate. The enzyme also shows the activity of hexaprenyl diphosphate synthase [geranylgeranyl-diphosphate specific], EC 2.5.1.82, and of tritrans,polycis-undecaprenyl-diphosphate synthase [geranylgeranyl-diphosphate specific], EC 2.5.1.89 [Mori 2013]
Metals and ions in Aeropyrum pernix: Ca2+ (about 10% of the activity with Mg2+) [Mori 2013]; Cu2+ (about 5% of the activity with Mg2+) [Mori 2013]; Mg2+ (required) [Mori 2013]; Mn2+ (about 20% of the activity with Mg2+) [Mori 2013]
Inhibitors (-) in Aeropyrum pernix: EDTA (complete inhibition) [Mori 2013]
pH optimum in Aeropyrum pernix: 7 (assay at) [Mori 2013]
Temperature optimum in Aeropyrum pernix: 60 °C [Mori 2013]
Thermal stability in Aeropyrum pernix: 60 °C (purified recombinant enzyme, 1 h, completely stable up to, substrate (2E,6E)-farnesyl diphosphate) [Mori 2013]; 90 °C (purified recombinant enzyme, 1 h, 90% activity remains, substrate (2E,6E)-farnesyl diphosphate) [Mori 2013]; 100 °C (purified recombinant enzyme, 1 h, inactivation, (2E,6E)-farnesyl diphosphate) [Mori 2013]
Cloning in Aeropyrum pernix: gene ape_1385, recombinant expression in Escherichia coli strain BL21 (DE3) [Mori 2013]

Protein in Ginkgo biloba: studied in [Liao 2004]; ggpps (Q64KQ5) [Wang 2009a]
Expression in Ginkgo biloba: up-regulated (treatment with methyl jasmonate increases expression rate) [Wang 2009a]
Source tissue in Ginkgo biloba: leaf [Liao 2004]; fruit [Wang 2009a]; leaf (low expression rate) [Wang 2009a]; root (and pesh, high expression rate) [Wang 2009a]; stem [Wang 2009a]
Variants in Ginkgo biloba: functional expression in Escherichia coli [Wang 2009a]
Cloning in Ginkgo biloba: expression in Escherichia coli [Wang 2009a]
Application in Ginkgo biloba: pharmacology (geranylgeranyl diphosphate biosynthesized by Ginkgo biloba geranylgeranyl diphosphate synthase is an importent key precu´rsor for ginkgolides with pharmaceutical interest) [Liao 2004]
Names used in Ginkgo biloba: geranylgeranyl diphosphate synthase [Liao 2004]; GGPPS [Liao 2004]

Protein in Zea mays: Q548K3 (cv. B73) [Cervantes-Cervantes 2006]
Natural substrates and products in Zea mays: trans,trans-farnesyl diphosphate + isopentenyl diphosphate -> diphosphate + geranylgeranyl diphosphate [Cervantes-Cervantes 2006]
Substrates and products in Zea mays: the bifunctional enzyme is encoded by two clones of different lengths, exhibiting different preferences in farnesyl diphosphate synthesis and geranylgeranyl diphosphate synthesis, overview [Cervantes-Cervantes 2006]; trans,trans-farnesyl diphosphate + isopentenyl diphosphate -> diphosphate + geranylgeranyl diphosphate (the N-terminal sequence affects the ratio of FPP to GGPP) [Cervantes-Cervantes 2006]
Metals and ions in Zea mays: Mg2+ [Cervantes-Cervantes 2006]
Source tissue in Zea mays: endosperm [Cervantes-Cervantes 2006]
pH optimum in Zea mays: 7.4 (assay at) [Cervantes-Cervantes 2006]
pH range in Zea mays: 6.5-10.5 (activity range) [Cervantes-Cervantes 2006]
Temperature optimum in Zea mays: 37 °C (assay at) [Cervantes-Cervantes 2006]
Cloning in Zea mays: a short and a long clone, which differ in the substrate specificity, DNA and amino acid sequence determination and analysis, genetic organization, functional complementation of an Escherichia coli strain carrying an Erwinia uredovora gene cluster encoding all pathway enzymes needed for carotenoid biosynthesis, except for GGPPS, expression of His-tagged enzyme in Escherichia coli strain BL21(DE3) [Cervantes-Cervantes 2006]
Purification in Zea mays: recombinant His-tagged enzyme from Escherichia coli strain BL21(DE3) by nickel affinity chromatography [Cervantes-Cervantes 2006]
Names used in Zea mays: geranylgeranyl pyrophosphate synthase [Cervantes-Cervantes 2006]; GGPPS [Cervantes-Cervantes 2006]

References:
[Dogbo 1987] Dogbo, O.; Camara, B. Purification of isopentenyl pyrophosphate isomerase and geranylgeranyl pyrophosphate synthase from Capsicum chromoplasts by affinity chromatography (1987), Biochim. Biophys. Acta, 920, 140-148.
[Takahashi 1982] Takahashi, I.; Ogura, K. Prenyltransferases of Bacillus subtilis: undecaprenyl pyrophosphate synthetase and geranylgeranyl pyrophosphate synthetase (1982), J. Biochem., 92, 1527-1537.
[Sagami 1981b] Sagami, H.; Ishi, K.; Ogura, K. Occurence and unusual properties of geranylgeranyl pyrophosphate synthetase of pig liver (1981), Biochem. Int., 3, 669-675.
[Sagami 1985b] Sagami, H.; Ishi, K.; Ogura, K. Geranylgeranylpyrophosphate synthetase of pig liver (1985), Methods Enzymol., 110, 184-188.
[Kawasaki 2003] Kawasaki, T.; Hamano, Y.; Kuzuyama, T.; Itoh, N.; Seto, H.; Dairi, T. Interconversion of the product specificity of type I eubacterial farnesyl diphosphate synthase and geranylgeranyl diphosphate synthase through one amino acid substitution (2003), J. Biochem., 133, 83-91.
[Fujiwara 2004] Fujiwara, S.; Yamanaka, A.; Hirooka, K.; Kobayashi, A.; Imanaka, T.; Fukusaki, E. Temperature-dependent modulation of farnesyl diphosphate/geranylgeranyl diphosphate synthase from hyperthermophilic archaea (2004), Biochem. Biophys. Res. Commun., 325, 1066-1074.
[Liao 2004] Liao, Z.; Chen, M.; Gong, Y.; Guo, L.; Tan, Q.; Feng, X.; Sun, X.; Tan, F.; Tang, K. A new geranylgeranyl diphosphate synthase gene from Ginkgo biloba, which intermediates the biosynthesis of the key precursor for ginkgolides (2004), DNA Seq., 15, 153-158.
[Cervantes-Cervantes 2006] Cervantes-Cervantes, M.; Gallagher, C.E.; Zhu, C.; Wurtzel, E.T. Maize cDNAs expressed in endosperm encode functional farnesyl diphosphate synthase with geranylgeranyl diphosphate synthase activity (2006), Plant Physiol., 141, 220-231.
[Ling 2007] Ling, Y.; Li, Z.H.; Miranda, K.; Oldfield, E.; Moreno, S.N. The farnesyl-diphosphate/geranylgeranyl-diphosphate synthase of Toxoplasma gondii is a bifunctional enzyme and a molecular target of bisphosphonates (2007), J. Biol. Chem., 282, 30804-30816.
[Wang 2009a] Wang, W.; Chen, M.; Yang, C.; Liu, W.; Lan, X.; Liao, Z. The geranylgeranyl pyrophosphate synthase gene from Ginkgo biloba: Cloning, characterization and functional identification (2009), Afr. J. Biotechnol., 8, 1203-1210.
[Breitenbach 2011] Breitenbach, J.; Visser, H.; Verdoes, J.C.; van Ooyen, A.J.; Sandmann, G. Engineering of geranylgeranyl pyrophosphate synthase levels and physiological conditions for enhanced carotenoid and astaxanthin synthesis in Xanthophyllomyces dendrorhous (2011), Biotechnol. Lett., 33, 755-761.
[Mori 2013] Mori, T.; Ogawa, T.; Yoshimura, T.; Hemmi, H. Substrate specificity of undecaprenyl diphosphate synthase from the hyperthermophilic archaeon Aeropyrum pernix (2013), Biochem. Biophys. Res. Commun., 436, 230-234.
[Lian 2014] Lian, T.; Dong, C.H.; Yang, T.; Sun, J. Three types of geranylgeranyl diphosphate synthases from the medicinal caterpillar fungus, Cordyceps militaris (Ascomycetes) (2014), Int. J. Med. Mushrooms, 16, 115-124.
[Zhou 2017] Zhou, P.; Xie, W.; Li, A.; Wang, F.; Yao, Z.; Bian, Q.; Zhu, Y.; Yu, H.; Ye, L. Alleviation of metabolic bottleneck by combinatorial engineering enhanced astaxanthin synthesis in Saccharomyces cerevisiae (2017), Enzyme Microb. Technol., 100, 28-36 .
[Kildegaard 2017] Kildegaard, K.R.; Adiego-Perez, B.; Domenech Belda, D.; Khangura, J.K.; Holkenbrink, C.; Borodina, I. Engineering of Yarrowia lipolytica for production of astaxanthin (2017), Synth. Syst. Biotechnol., 2, 287-294 .
[Feng 2020] Feng, Y.; Morgan, R.M.L.; Fraser, P.D.; Hellgardt, K.; Nixon, P.J. Crystal structure of geranylgeranyl pyrophosphate synthase (CrtE) involved in cyanobacterial terpenoid biosynthesis (2020), Front. Plant Sci., 11, 589 .
[Huang 2019] Huang, D.; Liu, W.; Li, A.; Wang, C.; Hu, Z. Discovery of geranylgeranyl pyrophosphate synthase (GGPPS) paralogs from Haematococcus pluvialis based on iso-seq analysis and their function on astaxanthin biosynthesis (2019), Mar. Drugs, 17, 696 .
[Lao 2018] Lao, Y.M.; Jin, H.; Zhou, J.; Zhang, H.J.; Zhu, X.S.; Cai, Z.H. A Novel Hydrolytic Activity of Tri-Functional Geranylgeranyl Pyrophosphate Synthase in Haematococcus pluvialis (2018), Plant Cell Physiol., 59, 2536-2548 .